A drug

## Properties
- Formula: C22H43N5O13. 2H2SO4
- Exact mass: 781.2205
- Mol weight: 781.76

## Efficacy
- Antibacterial, Protein biosynthesis inhibitor

## Targets
- 30S ribosomal subunit

## Pathways of the targets
- Ribosome (ko03010)

## Class
- Antibacterial
- DG01447  Aminoglycoside antibiotic

The drug described above: Amikacin sulfate (JP18/USP)
KEGG drug D00865
Also called: Amikin (TN)

## Classification
- Anatomical Therapeutic Chemical (ATC) classification > D DERMATOLOGICALS > D06 ANTIBIOTICS AND CHEMOTHERAPEUTICS FOR DERMATOLOGICAL USE > D06A ANTIBIOTICS FOR TOPICAL USE > D06AX Other antibiotics for topical use > D06AX12 Amikacin
- Anatomical Therapeutic Chemical (ATC) classification > J ANTIINFECTIVES FOR SYSTEMIC USE > J01 ANTIBACTERIALS FOR SYSTEMIC USE > J01G AMINOGLYCOSIDE ANTIBACTERIALS > J01GB Other aminoglycosides > J01GB06 Amikacin
- Anatomical Therapeutic Chemical (ATC) classification > S SENSORY ORGANS > S01 OPHTHALMOLOGICALS > S01A ANTIINFECTIVES > S01AA Antibiotics > S01AA21 Amikacin
- USP drug classification > Antibacterials > Aminoglycosides > Amikacin
- Therapeutic category of drugs in Japan > 6  Agents against pathologic organisms and parasites > 61  Antibiotics > 612  Acting mainly on gram-negative bacteria > 6123  Amino sugars
- Therapeutic category of drugs in Japan > 6  Agents against pathologic organisms and parasites > 61  Antibiotics > 616  Acting mainly on acid-fast bacteria > 6169  Others
- Drug groups > Antibacterial > DG01447  Aminoglycoside antibiotic > DG00403  Amikacin
- Drug classes > Antibacterial > DG01447  Aminoglycoside antibiotic
- Antimicrobials > Antibacterials > Protein biosynthesis inhibitor > Aminoglycoside
- Drugs listed in the Japanese Pharmacopoeia > Chemicals
- New drug approvals in Europe [br08329.html] > European public assessment reports (EPAR) authorised medicine
- New drug approvals in the USA, Europe and Japan [br08328.html] > Approval dates by FDA, EMA and PMDA
- Pharmacogenomic biomarkers [br08341.html] > Polymorphisms and mutations affecting drug response

## Comment
- Therapeutic category: 6123 6169
- ATC code: D06AX12 J01GB06 S01AA21
- Chemical structure group: DG00403
- Product (DG00403): D00865<JP/US>

## Cross-references
- CAS: 39831-55-5
- PubChem: 7847930
- LigandBox: D00865
- NIKKAJI: J268.900F
